# 9-Bromo-11beta-hydroxy-16alpha-methylpregn-4-ene-3,20-dione
KEGG compound C15155

Properties
  Formula: C22H31BrO3
  Exact mass: 422.1457
  Mol weight: 423.3837

Cross-references
  PubChem: 17396152
  ChEBI: 79673
  NIKKAJI: J2.793.167G
